Guazatine: biotransformation pathway (enviPath, EAWAG-SOIL)

The notifier states that guazatine will dissipate from the seed surface to soil by various physical chemical processes, e.g. desorption, solubilsation (of ions or ion pairs), in combination with capillary movement and partition processes. Biological dissipation and transport may also occur e.g. through root formation, as well as microbial transformation, degradation, some irreversible binding and eventual mineralisation to CO2. Aerobic degradation of guazatine was investigated in the laboratory (Class, T. 2004) by applying the 3 major components of guazatine, [14C]-labelled GN, GG and GGG in mixture to wheat seeds planted in soil and incubated in the dark for ca. 120 days at 10°C (1 soil) or 20°C (4 soils). The seed, core soil (soil attached to roots) and bulk soil (remaining soil) were extracted and analysed at about 8 intervals. The majority of applied radioactivity was detected either as the starting material, GN, GG and GGG or mineralised to 14CO2. Recovery was generally acceptable (86-116% AR) with 2 exceptions (74-76% AR) attributed to loss as CO2. GG was the dominant component, with (based on changes in radioactive ratios of the 3 components taken from chromatograms) GGG appearing to adhere the seed and show slower migration to soil than GG or GN. GN appeared to dissipate faster from the seed to soil than GG or GGG. Other metabolites characterised were only present at very low levels e.g. U2m, GNG and GGn were <1% AR at any sampling inerval. Metabolites U9m and U10m were up to <3 and <5% AR, respectively, but were subsequently separated into several smaller peaks). Unassigned radioactivity was <6% AR at any sampling interval. After ca. 120 days incubation, mineralisation to 14CO2 ranged from 44 to 65% AR at both 20°C and 10°C and unextracted residues were 5-9% AR and 3% AR at 20°C and 10°C, respectively. The following metabolic pathway is that proposed by the notifier for guazatine in soil: It is claimed that under aerobic conditions, guazatine is metabolised by deguanidation of the -C(NH2)=NH moieties, so that GG is converted to NN via GN. Deguanidation of GGG is also presumed to result in formation of intermediates and possibly NNN. The intermediate products formed by deguanidation, also present in the parent polyoligomeric mixture, change in relative ratio during “degradation”, so that the guanidated components decrase while the deguanidated components increase. Further minor metabolites may also result from enzymatic oxidation, hydroxylation, and deamination at the primary (in GN) or secondary (in GN, GG and GGG) amino moieties or at the corresponding [14C]-radio-labelled alpha C-atoms. It is proposed that further oxidation and C-C bond cleavage at these sites gives rise to 14CO2. GN was the component most readily mineralised to CO2, with slightly less CO2 formed from GG and much less mineralisation from GGG. Minor metabolites were tentatively assigned in radiochromatograms based on retention times relative to test items.